MNXR106127: Resistance-Nodulation-Cell Division (RND)

Reaction: hydrogencarbonate [side 1] + bilirubin IXalpha bis-beta-D-glucuronoside [side 2] + Glutathionyl-leuc4 [side 1] = hydrogencarbonate [side 2] + bilirubin IXalpha bis-beta-D-glucuronoside [side 1] + Glutathionyl-leuc4 [side 2]
Mass and charge balanced. Transport between compartments.
Compounds:
- hydrogencarbonate (MNXM1094693; chebi:17544), CHO3, charge -1, SMILES [H]OC(=O)[O-]
- bilirubin IXalpha bis-beta-D-glucuronoside (MNXM1104084; chebi:58471), C45H50N4O18, charge -2, SMILES C=CC1=C(C)/C(=C\C2=C(C)C(CCC(=O)O[C@@H]3O[C@H](C(=O)[O-])[C@@H](O)[C@H](O)[C@H]3O)=C(CC3=C(CCC(=O)O[C@@H]4O[C@H](C(=O)[O-])[C@@H](O)[C@H](O)[C@H]4O)C(C)=C(/C=C4/NC(=O)C(C)=C4C=C)N3)N2)NC1=O
- Glutathionyl-leuc4 (MNXM162246; biggM:HC02199)
EC numbers: 2.A.60.1.5

The same reaction in each source database:
- BiGG r2230 (Resistance-Nodulation-Cell Division (RND)): Bicarbonate [extracellular] + Bilirubin beta-diglucuronide [cytosol] + Glutathionyl-leuc4 [extracellular] = Bicarbonate [cytosol] + Bilirubin beta-diglucuronide [extracellular] + Glutathionyl-leuc4 [cytosol]
